MNXR197514: reaction in the MetaNetX namespace

Reaction: (+)-epicatechin + 2 NADP(+) = IdB 1027 + 3 H(+) + 2 NADPH
Mass and charge balanced.

The same reaction in each source database:
- ModelSEED rxn42897: 2 NADP + ent-Epicatechin = 2 NADPH + 2 H+ + IdB 1027
